Curated chemical-gene interactions, Comparative Toxicogenomics Database (part 1 of 27)
Organism: Mus musculus

The compound deficiency results in increased expression of mRNA:
- Carm1, Ehmt1, Ehmt2, Hdac5, Hdac9, Kdm5c, Mir141, Mir143, Mir155, Mir200a, Mir295, Mir339, Mir467d, Mir503, Mir542, Mir547, Mir99b, Prmt1, Setd7, Smyd1 (PMID 35314295)
- Adrb2, Ces1d, Fgf21, Slc2a4 (PMID 25178843)
- Mif (PMID 15924568)

The compound deficiency results in decreased expression of mRNA:
- Apoa5, Atf2, Dnmt1, Esco1, Mir190b, Mir20b, Mir29c, Mir872, Setd4, Ube2a, Ube2b (PMID 35314295)
- Dgat2, Fasn (PMID 25178843)
- Msh2 (PMID 24036140)

The compound results in decreased expression of mRNA:
- Apoa5, Dnmt1, Hat1, Mir130b, Mir190b, Pparg, Setd4, Ube2a (PMID 35314295)
- Gad1, Reln (PMID 15671176)
- Msh2 (PMID 24036140)

The compound results in increased expression of mRNA:
- Dnmt3b, Mir100, Mir376c, Mir411, Mir434, Mir547, Mir574, Mir99b, Prmt1, Setd7 (PMID 35314295)

The compound deficiency results in decreased methylation of promoter:
- Apoa5, Pparg (PMID 35314295)

The compound results in decreased expression of:
- Gad1, Reln (PMID 20442623)

The compound results in decreased expression of protein:
- Gad1, Reln (PMID 16113080)

The compound results in decreased methylation of promoter:
- Apoa5 (PMID 35314295)

The compound deficiency results in increased expression of protein:
- Fgf21 (PMID 25178843)

The compound deficiency results in decreased expression of protein:
- Igf1 (PMID 15924568)

The compound deficiency results in increased phosphorylation of protein:
- Lipe (PMID 25178843)

The compound results in increased methylation of promoter:
- Reln (PMID 15671176)

Interactions in context:
- [the compound deficiency co-treated with Choline deficiency co-treated with Folic Acid deficiency] results in decreased methylation of AARD gene (PMID 20938992)
- [the compound deficiency co-treated with Choline deficiency co-treated with Folic Acid deficiency] results in decreased expression of ABAT mRNA (PMID 20938992)
- [the compound deficiency co-treated with Choline deficiency co-treated with Folic Acid deficiency] results in increased expression of ABCA5 mRNA (PMID 20938992)
- [the compound deficiency co-treated with Choline deficiency co-treated with Folic Acid deficiency] results in decreased expression of ABCA8A mRNA (PMID 20938992)
- [the compound deficiency co-treated with Choline deficiency co-treated with Folic Acid deficiency] results in decreased expression of ABCB10 mRNA (PMID 20938992)
- [the compound deficiency co-treated with Choline deficiency co-treated with Folic Acid deficiency] results in decreased expression of ABCB11 mRNA (PMID 20938992)
- LEPR gene mutant form affects the reaction [[the compound deficiency co-treated with Choline deficiency] results in increased expression of ABCB1A mRNA] (PMID 24384915)
- [LEPR gene mutant form co-treated with the compound deficiency co-treated with Choline deficiency] results in increased expression of ABCB1A protein (PMID 24384915)
- [the compound deficiency co-treated with Choline deficiency] results in increased expression of ABCB1A mRNA (PMID 24384915)
- [the compound deficiency co-treated with Choline deficiency co-treated with Folic Acid deficiency] results in increased expression of ABCB1B mRNA (PMID 20938992)
- [LEP gene mutant form co-treated with the compound deficiency co-treated with Choline deficiency] results in increased expression of ABCC1 mRNA (PMID 24384915)
- [the compound deficiency co-treated with Choline deficiency co-treated with Folic Acid deficiency] results in increased expression of ABCC1 mRNA (PMID 20938992)
- [LEP gene mutant form co-treated with the compound deficiency co-treated with Choline deficiency] results in increased expression of ABCC2 mRNA (PMID 24384915)
- [the compound deficiency co-treated with Choline deficiency] results in increased expression of ABCC2 mRNA (PMID 24384915)
- [LEP gene mutant form co-treated with the compound deficiency co-treated with Choline deficiency] results in increased expression of ABCC3 mRNA (PMID 24384915)
- [LEPR gene mutant form co-treated with the compound deficiency co-treated with Choline deficiency] results in increased expression of ABCC3 mRNA (PMID 24384915)
- [LEPR gene mutant form co-treated with the compound deficiency co-treated with Choline deficiency] results in increased expression of ABCC3 protein (PMID 24384915)
- [the compound deficiency co-treated with Choline deficiency co-treated with Folic Acid deficiency] results in decreased expression of ABCC3 mRNA (PMID 20938992)
- LEP gene mutant form affects the reaction [[the compound deficiency co-treated with Choline deficiency] results in increased expression of ABCC4 mRNA] (PMID 24384915)
- LEPR gene mutant form affects the reaction [[the compound deficiency co-treated with Choline deficiency] results in increased expression of ABCC4 mRNA] (PMID 24384915)
- [the compound co-treated with Choline co-treated with Folic Acid co-treated with Betaine co-treated with Vitamin B 12 co-treated with Zinc co-treated with Phenobarbital] results in increased expression of ABCC4 mRNA (PMID 33549593)
- [the compound deficiency co-treated with Choline deficiency co-treated with Folic Acid deficiency] results in increased expression of ABCC4 mRNA (PMID 20938992)
- [the compound deficiency co-treated with Choline deficiency] results in increased expression of ABCC4 mRNA (PMID 18952117, 24384915)
- [the compound deficiency co-treated with Choline deficiency] results in increased expression of ABCC4 protein (PMID 24384915)
- RXRA affects the reaction [[the compound deficiency co-treated with Choline deficiency] results in increased expression of ABCC4 mRNA] (PMID 18952117)
- [the compound deficiency co-treated with Choline deficiency co-treated with Folic Acid deficiency] results in decreased methylation of ABCC5 gene (PMID 20938992)
- [the compound deficiency co-treated with Choline deficiency co-treated with Folic Acid deficiency] results in decreased methylation of and results in increased expression of ABCC5 (PMID 20938992)
- [the compound deficiency co-treated with Choline deficiency co-treated with Folic Acid deficiency] results in increased expression of ABCC5 mRNA (PMID 20938992)
- [the compound deficiency co-treated with Choline deficiency co-treated with Folic Acid deficiency] results in decreased methylation of ABCF2 gene (PMID 20938992)
- [the compound deficiency co-treated with Choline deficiency co-treated with Folic Acid deficiency] results in increased methylation of ABCG2 gene (PMID 20938992)
- [the compound deficiency co-treated with Choline deficiency co-treated with Folic Acid deficiency] results in increased methylation of ABHD11 gene (PMID 20938992)
- [the compound deficiency co-treated with Choline deficiency co-treated with Folic Acid deficiency] results in increased methylation of ABHD12 gene (PMID 20938992)
- [Choline deficiency co-treated with Folic Acid deficiency co-treated with the compound deficiency] results in increased expression of ABHD2 mRNA (PMID 29127188)
- [the compound deficiency co-treated with Choline deficiency co-treated with Folic Acid deficiency] results in increased expression of ABHD2 mRNA (PMID 20938992)
- [the compound deficiency co-treated with Choline deficiency co-treated with Folic Acid deficiency] results in decreased expression of ABLIM3 mRNA (PMID 20938992)
- [the compound deficiency co-treated with Choline deficiency co-treated with Folic Acid deficiency] results in increased expression of ABR mRNA (PMID 20938992)
- [the compound deficiency co-treated with Choline deficiency co-treated with Folic Acid deficiency] results in increased methylation of ABTB1 gene (PMID 20938992)
- [3,4,5,3',4'-pentachlorobiphenyl co-treated with the compound deficiency co-treated with Choline deficiency] results in decreased expression of ACACA mRNA (PMID 28973532)
- alisol A 24-acetate inhibits the reaction [[the compound deficiency co-treated with Choline deficiency] results in increased expression of ACACA protein] (PMID 27773935)
- Chenodeoxycholic Acid inhibits the reaction [[the compound deficiency co-treated with Choline deficiency] results in increased expression of ACACA protein] (PMID 27773935)
- [the compound deficiency co-treated with Choline deficiency co-treated with Dietary Fats] results in increased expression of ACACA mRNA (PMID 31678261)
- [the compound deficiency co-treated with Choline deficiency co-treated with RXRA gene mutant form] results in increased expression of ACACA mRNA (PMID 18952117)
- [the compound deficiency co-treated with Choline deficiency] results in increased expression of ACACA protein (PMID 27773935)
- pregna-4,17-diene-3,16-dione inhibits the reaction [alisol A 24-acetate inhibits the reaction [[the compound deficiency co-treated with Choline deficiency] results in increased expression of ACACA protein]] (PMID 27773935)
- Smoke promotes the reaction [[the compound deficiency co-treated with Choline deficiency co-treated with Dietary Fats] results in increased expression of ACACA mRNA] (PMID 31678261)
- [the compound co-treated with Choline co-treated with Folic Acid co-treated with Betaine co-treated with Vitamin B 12 co-treated with Zinc] results in decreased expression of ACACB mRNA (PMID 33549593)
- [the compound deficiency co-treated with Choline deficiency co-treated with Dietary Fats] results in decreased expression of ACACB mRNA (PMID 31678261)
- Smoke inhibits the reaction [[the compound deficiency co-treated with Choline deficiency co-treated with Dietary Fats] results in decreased expression of ACACB mRNA] (PMID 31678261)
- [the compound deficiency co-treated with Choline deficiency co-treated with Folic Acid deficiency] results in decreased methylation of ACAD9 gene (PMID 20938992)
- [Choline deficiency co-treated with the compound deficiency] results in increased expression of ACADL mRNA (PMID 25178843)
- [Choline deficiency co-treated with the compound deficiency] results in increased expression of ACADM mRNA (PMID 25178843)
- [the compound deficiency co-treated with Choline deficiency co-treated with Folic Acid deficiency] results in decreased expression of ACADM mRNA (PMID 22872676)
- alisol A 24-acetate inhibits the reaction [[the compound deficiency co-treated with Choline deficiency] results in decreased expression of ACADS mRNA] (PMID 27773935)
- Chenodeoxycholic Acid inhibits the reaction [[the compound deficiency co-treated with Choline deficiency] results in decreased expression of ACADS mRNA] (PMID 27773935)
- [the compound deficiency co-treated with Choline deficiency] results in decreased expression of ACADS mRNA (PMID 27773935)
- pregna-4,17-diene-3,16-dione inhibits the reaction [alisol A 24-acetate inhibits the reaction [[the compound deficiency co-treated with Choline deficiency] results in decreased expression of ACADS mRNA]] (PMID 27773935)
- [the compound deficiency co-treated with Choline deficiency co-treated with Folic Acid deficiency] results in increased methylation of ACAP3 gene (PMID 20938992)
- [the compound deficiency co-treated with Choline deficiency co-treated with Folic Acid deficiency] results in decreased methylation of ACBD5 gene (PMID 20938992)
- [the compound deficiency co-treated with Choline deficiency co-treated with Folic Acid deficiency] results in decreased methylation of ACBD6 gene (PMID 20938992)
- [the compound deficiency co-treated with Choline deficiency co-treated with Folic Acid deficiency] results in increased expression of ACER2 mRNA (PMID 20938992)
- [the compound deficiency co-treated with Choline deficiency co-treated with Folic Acid deficiency] results in decreased methylation of ACLY gene (PMID 20938992)
- [the compound deficiency co-treated with Choline deficiency co-treated with Folic Acid deficiency] results in decreased methylation of ACO2 gene (PMID 20938992)
- [Choline deficiency co-treated with Folic Acid deficiency co-treated with the compound deficiency] results in decreased expression of ACOT1 mRNA (PMID 29127188)
- [the compound deficiency co-treated with Choline deficiency co-treated with Folic Acid deficiency] results in increased expression of ACOT10 mRNA (PMID 20938992)
- [Choline deficiency co-treated with Folic Acid deficiency co-treated with the compound deficiency] results in increased expression of ACOT2 mRNA (PMID 29127188)
- [the compound deficiency co-treated with Choline deficiency co-treated with Folic Acid deficiency] results in increased expression of ACOT2 mRNA (PMID 20938992)
- [the compound deficiency co-treated with Choline deficiency co-treated with Folic Acid deficiency] results in increased expression of ACOT5 mRNA (PMID 20938992)
- [Choline deficiency co-treated with Folic Acid deficiency co-treated with the compound deficiency] results in increased expression of ACOT9 mRNA (PMID 29127188)
- [the compound deficiency co-treated with Choline deficiency co-treated with Folic Acid deficiency] results in increased expression of ACOT9 mRNA (PMID 20938992)
- [the compound deficiency co-treated with Choline deficiency co-treated with Folic Acid deficiency] results in decreased expression of ACOX1 mRNA (PMID 20938992, 22872676)
- [the compound deficiency co-treated with Choline deficiency co-treated with RXRA gene mutant form] results in decreased expression of ACOX1 mRNA (PMID 18952117)
- [the compound deficiency co-treated with Choline deficiency co-treated with RXRA gene mutant form] results in decreased expression of ACOX1 protein (PMID 18952117)
- [the compound deficiency co-treated with Choline deficiency co-treated with Folic Acid deficiency] results in increased expression of ACSL4 mRNA (PMID 20938992)
- [Choline deficiency co-treated with Folic Acid deficiency co-treated with the compound deficiency] results in increased expression of ACSS1 mRNA (PMID 29127188)
- [the compound deficiency co-treated with Choline deficiency co-treated with Folic Acid deficiency] results in increased expression of ACSS1 mRNA (PMID 20938992)
- [the compound deficiency co-treated with Choline deficiency co-treated with Folic Acid deficiency] results in increased expression of ACTA1 mRNA (PMID 20938992)
- alisol A 24-acetate inhibits the reaction [[Choline deficiency co-treated with the compound deficiency] results in increased expression of ACTA2 mRNA] (PMID 29883724)
- alisol A 24-acetate inhibits the reaction [[Choline deficiency co-treated with the compound deficiency] results in increased expression of ACTA2 protein] (PMID 29883724)
- alisol A 24-acetate inhibits the reaction [[the compound deficiency co-treated with Choline deficiency] results in increased expression of ACTA2 mRNA] (PMID 27773935)
- Bezafibrate inhibits the reaction [[Choline deficiency co-treated with the compound deficiency] results in increased expression of ACTA2 mRNA] (PMID 18513333)
- CCL2 protein inhibits the reaction [[the compound deficiency co-treated with Choline deficiency] results in increased expression of ACTA2 protein] (PMID 20697377)
- Chenodeoxycholic Acid inhibits the reaction [[the compound deficiency co-treated with Choline deficiency] results in increased expression of ACTA2 mRNA] (PMID 27773935)
- [Choline deficiency co-treated with the compound deficiency] results in increased expression of ACTA2 mRNA (PMID 18513333, 29883724)
- [Choline deficiency co-treated with the compound deficiency] results in increased expression of ACTA2 protein (PMID 29883724)
- CYBB protein affects the reaction [[the compound deficiency co-treated with Choline deficiency] results in increased expression of ACTA2 mRNA] (PMID 39500482)
- CYBB protein affects the reaction [[the compound deficiency co-treated with Choline deficiency] results in increased expression of ACTA2 protein] (PMID 39500482)
- fuzheng huayu inhibits the reaction [[the compound deficiency co-treated with Choline deficiency] results in increased expression of ACTA2 mRNA] (PMID 38042390)
- fuzheng huayu inhibits the reaction [[the compound deficiency co-treated with Choline deficiency] results in increased expression of ACTA2 protein] (PMID 38042390)
- [the compound deficiency co-treated with Choline deficiency co-treated with Dietary Fats] results in increased expression of ACTA2 mRNA (PMID 31678261)
- [the compound deficiency co-treated with Choline deficiency co-treated with Folic Acid deficiency] results in increased expression of ACTA2 mRNA (PMID 20938992)
- [the compound deficiency co-treated with Choline deficiency co-treated with RXRA gene mutant form] results in increased expression of ACTA2 mRNA (PMID 18952117)
- [the compound deficiency co-treated with Choline deficiency] results in increased expression of ACTA2 mRNA (PMID 27773935, 27984176, 28100771)
- [the compound deficiency co-treated with Choline deficiency] results in increased expression of ACTA2 protein (PMID 20697377, 22915297, 38042390)
- NLRP3 protein affects the reaction [[the compound deficiency co-treated with Choline deficiency] results in increased expression of ACTA2 mRNA] (PMID 39500482)
- NLRP3 protein affects the reaction [[the compound deficiency co-treated with Choline deficiency] results in increased expression of ACTA2 protein] (PMID 39500482)
- olaparib inhibits the reaction [[the compound deficiency co-treated with Choline deficiency] results in increased expression of ACTA2 mRNA] (PMID 27984176)
- Pioglitazone inhibits the reaction [[Choline deficiency co-treated with the compound deficiency] results in increased expression of ACTA2 mRNA] (PMID 18513333)
- Quercetin inhibits the reaction [[the compound deficiency co-treated with Choline deficiency] results in increased expression of ACTA2 protein] (PMID 22915297)
- Smoke affects the reaction [[the compound deficiency co-treated with Choline deficiency co-treated with Dietary Fats] results in increased expression of ACTA2 mRNA] (PMID 31678261)
- tianhuang inhibits the reaction [[the compound deficiency co-treated with Choline deficiency] results in increased expression of ACTA2 mRNA] (PMID 38042390)
- tianhuang inhibits the reaction [[the compound deficiency co-treated with Choline deficiency] results in increased expression of ACTA2 protein] (PMID 38042390)
- Ursolic Acid inhibits the reaction [[the compound deficiency co-treated with Choline deficiency] results in increased expression of ACTA2 mRNA] (PMID 39500482)
- Ursolic Acid inhibits the reaction [[the compound deficiency co-treated with Choline deficiency] results in increased expression of ACTA2 protein] (PMID 39500482)
- [the compound deficiency co-treated with Choline deficiency co-treated with Folic Acid deficiency] results in increased expression of ACTC1 mRNA (PMID 20938992)
- [the compound deficiency co-treated with Choline deficiency co-treated with Folic Acid deficiency] results in decreased methylation of ACTR1A gene (PMID 20938992)
- [the compound deficiency co-treated with Choline deficiency co-treated with Folic Acid deficiency] results in increased methylation of ACTR5 gene (PMID 20938992)
- [the compound deficiency co-treated with Choline deficiency co-treated with Folic Acid deficiency] results in decreased methylation of ACVR1C gene (PMID 20938992)
- [the compound deficiency co-treated with Choline deficiency co-treated with Folic Acid deficiency] results in decreased methylation of ACVR2B gene (PMID 20938992)
- [the compound deficiency co-treated with Choline deficiency co-treated with Folic Acid deficiency] results in decreased expression of ADAM11 mRNA (PMID 20938992)
- [the compound deficiency co-treated with Choline deficiency co-treated with Folic Acid deficiency] results in increased methylation of ADAM12 gene (PMID 20938992)
- [the compound deficiency co-treated with Choline deficiency co-treated with Folic Acid deficiency] results in increased expression of ADAM15 mRNA (PMID 20938992)
- [the compound deficiency co-treated with Choline deficiency co-treated with Folic Acid deficiency] results in increased expression of ADAM19 mRNA (PMID 20938992)
- [the compound deficiency co-treated with Choline deficiency co-treated with Folic Acid deficiency] results in increased expression of ADAM8 mRNA (PMID 20938992)
- [the compound deficiency co-treated with Choline deficiency co-treated with Folic Acid deficiency] results in increased expression of ADAMTS12 mRNA (PMID 20938992)
- [the compound deficiency co-treated with Choline deficiency co-treated with Folic Acid deficiency] results in decreased methylation of ADAMTS15 gene (PMID 20938992)
- [the compound deficiency co-treated with Choline deficiency co-treated with Folic Acid deficiency] results in decreased methylation of and results in increased expression of ADAMTS15 (PMID 20938992)
- [the compound deficiency co-treated with Choline deficiency co-treated with Folic Acid deficiency] results in increased expression of ADAMTS15 mRNA (PMID 20938992)
- [the compound deficiency co-treated with Choline deficiency co-treated with Folic Acid deficiency] results in increased expression of ADAMTS16 mRNA (PMID 20938992)
- [the compound deficiency co-treated with Choline deficiency co-treated with Folic Acid deficiency] results in increased expression of ADAMTS2 mRNA (PMID 20938992)
- [the compound deficiency co-treated with Choline deficiency co-treated with Folic Acid deficiency] results in decreased expression of ADAMTS7 mRNA (PMID 20938992)
- [the compound deficiency co-treated with Choline deficiency co-treated with Folic Acid deficiency] results in increased expression of ADAMTS9 mRNA (PMID 20938992)
- [the compound deficiency co-treated with Choline deficiency co-treated with Folic Acid deficiency] results in increased expression of ADAMTSL2 mRNA (PMID 20938992)
- [the compound deficiency co-treated with Choline deficiency co-treated with Folic Acid deficiency] results in increased methylation of ADAMTSL5 gene (PMID 20938992)
- [the compound deficiency co-treated with Choline deficiency co-treated with Folic Acid deficiency] results in increased methylation of ADAP2 gene (PMID 20938992)
- [the compound deficiency co-treated with Choline deficiency co-treated with Folic Acid deficiency] results in increased expression of ADCY2 mRNA (PMID 20938992)
- [the compound deficiency co-treated with Choline deficiency co-treated with Folic Acid deficiency] results in increased expression of ADCY3 mRNA (PMID 20938992)
- [the compound deficiency co-treated with Choline deficiency co-treated with Folic Acid deficiency] results in increased expression of ADCY7 mRNA (PMID 20938992)
- [the compound deficiency co-treated with Choline deficiency co-treated with Folic Acid deficiency] results in decreased methylation of ADD3 gene (PMID 20938992)
- [the compound deficiency co-treated with Choline deficiency co-treated with Folic Acid deficiency] results in decreased methylation of ADGRB1 gene (PMID 20938992)
- [the compound deficiency co-treated with Choline deficiency co-treated with Folic Acid deficiency] results in increased methylation of ADGRB2 gene (PMID 20938992)
- Atorvastatin inhibits the reaction [[the compound deficiency co-treated with Choline deficiency] results in increased expression of ADGRE1 protein] (PMID 37023836)
- [Choline deficiency co-treated with the compound deficiency] results in increased expression of ADGRE1 mRNA (PMID 25178843)
- Choline inhibits the reaction [[Choline deficiency co-treated with the compound deficiency] results in increased expression of ADGRE1 mRNA] (PMID 25178843)
- Emodin inhibits the reaction [[the compound deficiency co-treated with Choline deficiency] results in increased expression of ADGRE1 protein] (PMID 37023836)
- [the compound deficiency co-treated with Choline deficiency] results in increased expression of ADGRE1 mRNA (PMID 20697377, 27984176)
- [the compound deficiency co-treated with Choline deficiency] results in increased expression of ADGRE1 protein (PMID 37023836)
- the compound inhibits the reaction [[Choline deficiency co-treated with the compound deficiency] results in increased expression of ADGRE1 mRNA] (PMID 25178843)
- olaparib inhibits the reaction [[the compound deficiency co-treated with Choline deficiency] results in increased expression of ADGRE1 mRNA] (PMID 27984176)
- rhein inhibits the reaction [[the compound deficiency co-treated with Choline deficiency] results in increased expression of ADGRE1 protein] (PMID 37023836)
- [the compound co-treated with Choline co-treated with Folic Acid co-treated with Betaine co-treated with Vitamin B 12 co-treated with Zinc co-treated with Phenobarbital] results in increased expression of ADGRG2 mRNA (PMID 33549593)
- [the compound deficiency co-treated with Choline deficiency co-treated with Folic Acid deficiency] results in decreased expression of ADGRG2 mRNA (PMID 20938992)
- [the compound deficiency co-treated with Choline deficiency co-treated with Folic Acid deficiency] results in increased expression of ADGRG6 mRNA (PMID 20938992)
- [the compound deficiency co-treated with Choline deficiency co-treated with Folic Acid deficiency] results in increased methylation of ADGRG6 gene (PMID 20938992)
- [the compound deficiency co-treated with Choline deficiency co-treated with Folic Acid deficiency] results in increased methylation of ADGRL2 gene (PMID 20938992)
- [the compound deficiency co-treated with Choline deficiency co-treated with Folic Acid deficiency] results in increased methylation of and results in decreased expression of ADGRL2 (PMID 20938992)
- [the compound deficiency co-treated with Choline deficiency co-treated with Folic Acid deficiency] results in increased expression of ADGRV1 mRNA (PMID 20938992)
- [the compound deficiency co-treated with Choline deficiency co-treated with Folic Acid deficiency] results in decreased methylation of ADH5 gene (PMID 20938992)
- [the compound deficiency co-treated with Choline deficiency co-treated with Folic Acid deficiency] results in increased expression of ADH7 mRNA (PMID 20938992)
- [the compound deficiency co-treated with Choline deficiency co-treated with Folic Acid deficiency] results in decreased expression of ADHFE1 mRNA (PMID 20938992)
- [the compound deficiency co-treated with Choline deficiency co-treated with Folic Acid deficiency] results in decreased expression of ADIPOR2 mRNA (PMID 20938992)
- [the compound deficiency co-treated with Choline deficiency co-treated with Folic Acid deficiency] results in decreased expression of ADNP2 mRNA (PMID 20938992)
- [the compound deficiency co-treated with Choline deficiency co-treated with Folic Acid deficiency] results in increased expression of ADORA2B mRNA (PMID 20938992)
- [the compound deficiency co-treated with Choline deficiency co-treated with Folic Acid deficiency] results in increased expression of ADPRH mRNA (PMID 20938992)
- [the compound deficiency co-treated with Choline deficiency co-treated with Folic Acid deficiency] results in increased methylation of ADPRH gene (PMID 20938992)
- [the compound deficiency co-treated with Choline deficiency co-treated with Folic Acid deficiency] results in increased methylation of ADRA2A gene (PMID 20938992)
- [Choline deficiency co-treated with the compound deficiency] results in increased expression of ADRB2 mRNA (PMID 25178843)
- [the compound deficiency co-treated with Choline deficiency co-treated with Folic Acid deficiency] results in increased expression of ADRB2 mRNA (PMID 20938992)
- the compound inhibits the reaction [[Choline deficiency co-treated with the compound deficiency] results in increased expression of ADRB2 mRNA] (PMID 25178843)
- [the compound deficiency co-treated with Choline deficiency co-treated with Folic Acid deficiency] results in increased methylation of ADRB3 gene (PMID 20938992)
- [the compound deficiency co-treated with Choline deficiency co-treated with Folic Acid deficiency] results in decreased methylation of ADSS1 gene (PMID 20938992)
- [the compound deficiency co-treated with Choline deficiency co-treated with Folic Acid deficiency] results in increased methylation of AEN gene (PMID 20938992)
- [the compound deficiency co-treated with Choline deficiency co-treated with Folic Acid deficiency] results in increased methylation of AFG3L1 gene (PMID 20938992)
- [Choline deficiency co-treated with Folic Acid deficiency co-treated with the compound deficiency] results in increased expression of AFP mRNA (PMID 29127188)
- [the compound deficiency co-treated with Choline deficiency co-treated with Folic Acid deficiency] results in increased expression of AFP mRNA (PMID 20938992)
- [the compound deficiency co-treated with Choline deficiency co-treated with Folic Acid deficiency] results in increased methylation of AGAP2 gene (PMID 20938992)
- [the compound deficiency co-treated with Choline deficiency co-treated with Folic Acid deficiency] results in decreased expression of AGO1 mRNA (PMID 20938992)
- [the compound deficiency co-treated with Choline deficiency co-treated with Folic Acid deficiency] results in decreased methylation of AGO1 gene (PMID 20938992)
- [the compound deficiency co-treated with Choline deficiency co-treated with Folic Acid deficiency] results in increased expression of AGPAT4 mRNA (PMID 20938992)
- [the compound deficiency co-treated with Choline deficiency co-treated with Folic Acid deficiency] results in decreased methylation of AGTPBP1 gene (PMID 20938992)

Compound: Methionine (MeSH D008715)
